MNXR161733: Phospholipid: diacylglycerol acyltransferase (14:0/16:1(9Z)/16:1(9Z))

Reaction: 1,2-Diacyl-sn-glycerol(14:0/16:1(9Z)) + Phosphatidylethanolamine (dihexadec-9enoyl, n-C16:1) = Triacylglycerol (14:0/16:1(9Z)/16:1(9Z)) + a 1-acyl-sn-glycero-3-phosphoethanolamine (n-C16:1)
Not balanced or not checked.

The same reaction in each source database:
- BiGG PLDAGAT_MYRS_HDE_HDE_PE_11_c (Phospholipid: diacylglycerol acyltransferase (14:0/16:1(9Z)/16:1(9Z))): 1-Acyl-sn-glycero-3-phosphoethanolamine (n-C16:1) + Triacylglycerol (14:0/16:1(9Z)/16:1(9Z)) = Phosphatidylethanolamine (dihexadec-9enoyl, n-C16:1) + 1,2-Diacyl-sn-glycerol(14:0/16:1(9Z))
